Fatty acid oxidation in Homo sapiens (part 1 of 3)
Subsystem of Human-GEM, a genome-scale metabolic model of Homo sapiens. It holds 419 reactions and 77 genes.

- docosatetraenoylcarnitine [cytosol] <=> docosatetraenoylcarnitine [mitochondria]. Transport into the Mitochondria (Carnitine), encoded by SLC25A20. MetaNetX MNXR95487.
- 2(S)-pristanal + H2O + NAD+ => 2 H+ + NADH + (2S)-pristanic acid in the cytosol. Aldehyde Dehydrogenase (Pristanal, NAD) (EC 1.2.1.48), encoded by ALDH3A2. PMID 11591435, 8528251. Rhea 44016; MetaNetX MNXR95747.
- ATP + CoA + (2S)-pristanic acid => AMP + PPi + pristanoyl-CoA in the cytosol. fatty-acid-CoA ligase (EC 6.2.1.3), encoded by SLC27A2. PMID 11591435. MetaNetX MNXR162488.
- eicosanoylcarnitine [cytosol] <=> eicosanoylcarnitine [mitochondria]. Transport into the Mitochondria (Carnitine), encoded by SLC25A20. MetaNetX MNXR95916.
- L-palmitoylcarnitine [cytosol] <=> L-palmitoylcarnitine [mitochondria]. C160 Transport into the Mitochondria, encoded by SLC25A20. PMID 14598172. MetaNetX MNXR96385.
- palmitoleoyl-carnitine [cytosol] <=> palmitoleoyl-carnitine [mitochondria]. C161 Transport into the Mitochondria, encoded by SLC25A20. MetaNetX MNXR96390.
- stearoylcarnitine [cytosol] <=> stearoylcarnitine [mitochondria]. C180 Transport into the Mitochondria, encoded by SLC25A20. PMID 14598172. MetaNetX MNXR96394.
- arachidonyl-carnitine [cytosol] <=> arachidonyl-carnitine [mitochondria]. Arachidonic Acid Transport into the Mitochondria, encoded by SLC25A20. PMID 14598172. MetaNetX MNXR96401.
- docosahexaenoylcarnitine [cytosol] <=> docosahexaenoylcarnitine [mitochondria]. C226 Transport into the Mitochondria, no gene assigned. PMID 14598172. MetaNetX MNXR96404.
- (7Z,10Z,13Z,16Z,19Z)-docosapentaenoylcarnitine [cytosol] <=> (7Z,10Z,13Z,16Z,19Z)-docosapentaenoylcarnitine [mitochondria]. Transport into the Mitochondria (Carnitine), encoded by SLC25A20. MetaNetX MNXR96772.
- (4Z,7Z,10Z,13Z,16Z)-docosapentaenoylcarnitine [cytosol] <=> (4Z,7Z,10Z,13Z,16Z)-docosapentaenoylcarnitine [mitochondria]. Transport into the Mitochondria (Carnitine), encoded by SLC25A20. MetaNetX MNXR97197.
- eicosatrienoylcarnitine [cytosol] <=> eicosatrienoylcarnitine [mitochondria]. Transport into the Mitochondria (Carnitine), encoded by SLC25A20. MetaNetX MNXR97503.
- 2,6-dimethylheptanoyl-carnitine [cytosol] <=> 2,6-dimethylheptanoyl-carnitine [mitochondria]. Transport of 2, 6 Dimethylheptanoyl Carnitine, Mitochondrial, no gene assigned. MetaNetX MNXR97522.
- 4,8-dimethylnonanoylcarnitine [cytosol] <=> 4,8-dimethylnonanoylcarnitine [mitochondria]. 4, 8 Dimethylnonanoyl Carnitine Transport, Mitochondrial, no gene assigned. PMID 9299016, 9819701. MetaNetX MNXR96433.
- (8Z,11Z,14Z,17Z)-eicosatetraenoylcarnitine [cytosol] <=> (8Z,11Z,14Z,17Z)-eicosatetraenoylcarnitine [mitochondria]. Transport of 8Z,11Z,14Z,17Z-Eicosatetraenoylcarnitine, Mitochondrial, encoded by SLC25A20. MetaNetX MNXR97911.
- H2O + cis-tetradec-7-enoyl-[ACP] (N-C14:1) <=> (9E)-tetradecenoic acid + [ACP] + H+ in the cytosol. Fatty-Acyl-Acp Hydrolase (EC 3.1.2.14), encoded by OLAH. PMID 9159116. MetaNetX MNXR99093.
- H2O + cis-hexadec-9-enoyl-[ACP] (N-C16:1) <=> [ACP] + H+ + palmitolate in the cytosol. Fatty-Acyl-Acp Hydrolase (EC 3.1.2.14), encoded by OLAH. PMID 9159116. MetaNetX MNXR99103.
- H2O + Octadecanoyl-ACP (N-C18:0ACP) <=> [ACP] + H+ + stearate in the cytosol. Fatty-Acyl-Acp Hydrolase (EC 3.1.2.14), encoded by OLAH. PMID 9159116. MetaNetX MNXR99106.
- H2O + cis-octadec-11-enoyl-[ACP] (N-C18:1) <=> [ACP] + H+ + oleate in the cytosol. Fatty-Acyl-Acp Hydrolase (EC 3.1.2.14), encoded by OLAH. PMID 9159116. MetaNetX MNXR99113.
- H2O + linoleic acid ACP (all cis) <=> [ACP] + H+ + linoleate in the cytosol. Fatty-Acyl-Acp Hydrolase (EC 3.1.2.14), no gene assigned. PMID 9159116. MetaNetX MNXR99116.
- H2O + linoelaidic acid ACP (all trans) <=> (6Z,9Z)-octadecadienoic acid + [ACP] + H+ in the cytosol. Fatty-Acyl-Acp Hydrolase (EC 3.1.2.14), no gene assigned. PMID 9159116. MetaNetX MNXR99117.
- H2O + Octadecynoyl-ACP (N-C18:2ACP) <=> [ACP] + H+ + linoleate in the cytosol. Fatty-Acyl-Acp Hydrolase (EC 3.1.2.14), encoded by OLAH. PMID 9159116. MetaNetX MNXR99118.
- ATP + CoA + palmitolate => (2E)-hexadecenoyl-CoA + AMP + PPi in the cytosol. long-chain-fatty-acid-CoA ligase (palmitolate to (2E)-hexadecenoyl-CoA) (EC 6.2.1.3), encoded by ACSL4 or ACSL3 or ACSBG2 or SLC27A2 or ACSL1 or ACSL6 or ACSL5. PMID 8584017. MetaNetX MNXR105452.
- (2E)-hexadecenoyl-CoA + L-carnitine <=> CoA + hexadecenoylcarnitine(9) in the cytosol. Carnitine O-Palmitoyltransferase (EC 2.3.1.21), encoded by CPT1A or CPT1C or CPT1B. MetaNetX MNXR96388.
- hexadecenoylcarnitine(9) [cytosol] <=> hexadecenoylcarnitine(9) [mitochondria]. C161 Transport into the Mitochondria, encoded by SLC25A20. MetaNetX MNXR96389.
- CoA + hexadecenoylcarnitine(9) <=> (2E)-hexadecenoyl-CoA + L-carnitine in the mitochondria. C161 Transport into the Mitochondria (EC 2.3.1.21), encoded by CPT2. MetaNetX MNXR96388.
- (2E)-hexadecenoyl-CoA + 4 CoA + 3 FAD + 4 H2O + 4 NAD+ => 4 acetyl-CoA + 3 FADH2 + 4 H+ + 4 NADH + octanoyl-CoA in the mitochondria. Beta Oxidation Fatty Acid (EC 4.2.1.74), encoded by ACADM or ACADS. MetaNetX MNXR99301.
- CoA + 3-oxo-cis-8-tetradecenoyl-CoA <=> acetyl-CoA + cis-6-dodecenoyl-CoA in the mitochondria. acetyl-CoA C-acyltransferase (EC 2.3.1.16), encoded by HADHA or HADHB or ACAA2. PMID 10407780, 7775433. MetaNetX MNXR162486.
- O2 + cis-6-dodecenoyl-CoA => H2O2 + trans,cis-lauro-2,6-dienoyl-CoA in the mitochondria. acyl-CoA oxidase (EC 1.3.3.6), encoded by ACADVL or ACADL. PMID 11356164, 7775433. MetaNetX MNXR162515.
- (2E)-hexadecenoyl-CoA + H+ + NADPH => NADP+ + palmitoyl-CoA in the mitochondria. trans-hexadec-2-enoyl-CoA reductase (EC 1.3.1.38), encoded by MECR. PMID 12654921. Rhea 36143; KEGG R01278; MetaNetX MNXR152845.
- 7 CoA + 7 FAD + 7 H2O + 7 NAD+ + palmitoyl-CoA => 8 acetyl-CoA + 7 FADH2 + 7 H+ + 7 NADH in the mitochondria. Beta Oxidation of Long Chain Fatty Acid (EC 1.3.8.7), encoded by ACADM or ACADS. PMID 2565344, 3035565. MetaNetX MNXR99294.
- 4 CoA + 4 FAD + 4 H2O + 4 NAD+ + palmitoyl-CoA => 4 acetyl-CoA + 4 FADH2 + 4 H+ + 4 NADH + octanoyl-CoA in the mitochondria. Beta Oxidation of Long Chain Fatty Acid (EC 4.2.1.74), encoded by ACADM or ACADS. MetaNetX MNXR99297.
- CoA + FAD + H2O + NAD+ + palmitoyl-CoA => acetyl-CoA + FADH2 + H+ + myristoyl-CoA + NADH in the mitochondria. Fatty Acid Beta Oxidation (C16->C14), Mitochondrial, encoded by ACADVL and HADHA and HADHB. PMID 20195903, 20490924, 17143551. MetaNetX MNXR99295.
- 6 CoA + 6 FAD + 6 H2O + myristoyl-CoA + 6 NAD+ => 7 acetyl-CoA + 6 FADH2 + 6 H+ + 6 NADH in the mitochondria. Beta Oxidation of Long Chain Fatty Acid (EC 1.3.8.7), encoded by ACADM or ACADS. PMID 2565344. MetaNetX MNXR99281.
- CoA + FAD + H2O + myristoyl-CoA + NAD+ => acetyl-CoA + FADH2 + H+ + lauroyl-CoA + NADH in the mitochondria. Fatty Acid Beta Oxidation (C14->C12), Mitochondrial, encoded by ACADVL and HADHA and HADHB. PMID 20195903, 20490924, 17143551. MetaNetX MNXR99282.
- CoA + FAD + H2O + lauroyl-CoA + NAD+ => acetyl-CoA + decanoyl-CoA + FADH2 + H+ + NADH in the mitochondria. Fatty Acid Beta Oxidation (C12->C10), Mitochondrial, encoded by ACADM and ECHS1 and HADH and ACAA2. PMID 20195903, 20490924, 17143551. MetaNetX MNXR99273.
- FAD + H2O + lauroyl-CoA => (S)-3-hydroxydodecanoyl-CoA + FADH2 in the mitochondria. Fatty Acid Beta Oxidation (C12->Ohc12), Mitochondrial, encoded by ACADM and ECHS1. PMID 1730577. MetaNetX MNXR157331.
- (S)-3-hydroxydodecanoyl-CoA [mitochondria] <=> (S)-3-hydroxydodecanoyl-CoA [cytosol]. transport of (S)-3-hydroxydodecanoyl-CoA (mitochondria to cytosol), encoded by DBI. PMID 20511713, 11859412, 16908521, 8001684. MetaNetX MNXR188225.
- (S)-3-hydroxydodecanoyl-CoA + L-carnitine <=> CoA + 3-Hydroxydodecanoylcarnitine in the cytosol. Production of 3-Ohdodecanoylcarnitinec (EC 2.3.1.21), encoded by CPT1A or CPT1C or CPT1B. PMID 10657396, 15794660. MetaNetX MNXR96379.
- FAD + H2O + myristoyl-CoA => (S)-3-hydroxytetradecanoyl-CoA + FADH2 in the mitochondria. Fatty Acid Beta Oxidation (C14->C14Oh), Mitochondrial, encoded by ACADVL and HADHA. PMID 11427448. MetaNetX MNXR157344.
- (S)-3-hydroxytetradecanoyl-CoA [mitochondria] <=> (S)-3-hydroxytetradecanoyl-CoA [cytosol]. transport of (S)-3-hydroxytetradecanoyl-CoA (mitochondria to cytosol), encoded by DBI. PMID 20511713, 11859412, 16908521, 8001684. MetaNetX MNXR188243.
- (S)-3-hydroxytetradecanoyl-CoA + L-carnitine <=> CoA + 3-Hydroxy-Tetradecanoyl Carnitine in the cytosol. Production of 3-Hydroxytetradecanoylcarnitine (EC 2.3.1.21), encoded by CPT1A or CPT1C or CPT1B. PMID 15896654. MetaNetX MNXR96382.
- FAD + H2O + palmitoyl-CoA => FADH2 + 3-hydroxyhexadecanoyl-CoA in the mitochondria. Fatty Acid Beta Oxidation (C16->C16Oh), Mitochondrial, encoded by ACADVL and HADHA. PMID 9510849, 10657369. MetaNetX MNXR204766.
- 3-hydroxyhexadecanoyl-CoA [mitochondria] <=> 3-hydroxyhexadecanoyl-CoA [cytosol]. Transport of 3-Hydroxyhexadecanoylcoa from Mitochondria into the Cytosol, encoded by DBI. PMID 20511713, 11859412, 16908521, 8001684. MetaNetX MNXR188228.
- L-carnitine + 3-hydroxyhexadecanoyl-CoA <=> CoA + 3-Hydroxyhexadecanoylcarnitine in the cytosol. Production of 3-Hydroxyhexadecanoylcarnitinec (EC 2.3.1.21), encoded by CPT1A or CPT1C or CPT1B. PMID 15794660.
- CoA + octadecenoylcarnitine(5) <=> L-carnitine + oleoyl-CoA in the mitochondria. Transport of octadecenoyl-CoA into Mitochondrial Matrix (EC 2.3.1.21), encoded by CPT2. PMID 1528846, 1988962. MetaNetX MNXR96396.
- (9E)-octadecenoylcarnitine + CoA <=> (2E)-octadecenoyl-CoA + L-carnitine in the mitochondria. Carnitine Transferase (EC 2.6.1.1), encoded by CPT2. MetaNetX MNXR97913.
- CoA + hexacosanoylcarnitine <=> hexacosanoyl-CoA + L-carnitine in the mitochondria. Carnitine Transferase (EC 2.3.1.21), no gene assigned. MetaNetX MNXR100616.
- CoA + tetracosanoylcarnitine <=> L-carnitine + tetracosanoyl-CoA in the mitochondria. Transport into the Mitochondria (Carnitine) (EC 2.3.1.21), no gene assigned. MetaNetX MNXR101063.
- CoA + Alpha-Linolenyl Carnitine <=> L-carnitine + linolenoyl-CoA in the mitochondria. Carnitine Transferase (EC 2.3.1.21), encoded by CPT2. MetaNetX MNXR101108.
- (15Z)-tetracosenoylcarnitine + CoA <=> (15Z)-tetracosenoyl-CoA + L-carnitine in the mitochondria. Carnitine Transferase (EC 2.1.1.28), no gene assigned. MetaNetX MNXR102022.
- (9Z,12Z,15Z,18Z,21Z)-tetracosapentaenoylcarnitine + CoA <=> (9Z,12Z,15Z,18Z,21Z)-tetracosapentaenoyl-CoA + L-carnitine in the mitochondria. Carnitine Transferase (EC 2.3.1.21), encoded by CPT2. MetaNetX MNXR104785.
- (6Z,9Z,12Z,15Z,18Z)-tetracosapentaenoylcarnitine + CoA <=> (6Z,9Z,12Z,15Z,18Z)-tetracosapentaenoyl-CoA + L-carnitine in the mitochondria. Carnitine Transferase (EC 2.3.1.21), encoded by CPT2. MetaNetX MNXR104789.
- (9Z,12Z,15Z,18Z)-tetracosatetraenoylcarnitine + CoA <=> (9Z,12Z,15Z,18Z)-tetracosatetraenoyl-CoA + L-carnitine in the mitochondria. Carnitine Transferase (EC 3.6.1.15), encoded by CPT2. MetaNetX MNXR104793.
- L-carnitine [mitochondria] + propanoyl-CoA [cytosol] <=> L-carnitine [cytosol] + propanoyl-CoA [mitochondria]. Active Transport, no gene assigned. PMID 12133002, 4475632, 5810070. MetaNetX MNXR105469.
- L-carnitine + oleoyl-CoA <=> CoA + octadecenoylcarnitine(5) in the cytosol. Transport of octadecenoyl-CoA into Mitochondrial Matrix (EC 2.3.1.21), encoded by CPT1A or CPT1C or CPT1B. PMID 1988962. MetaNetX MNXR96396.
- octadecenoylcarnitine(5) [cytosol] <=> octadecenoylcarnitine(5) [mitochondria]. C181 Transport into the Mitochondria, encoded by SLC25A20. PMID 14598172. MetaNetX MNXR96397.
- (2E)-octadecenoyl-CoA + L-carnitine <=> (9E)-octadecenoylcarnitine + CoA in the cytosol. Carnitine O-Palmitoyltransferase (EC 2.3.1.21), encoded by CPT1A or CPT1C or CPT1B. MetaNetX MNXR97913.
- (9E)-octadecenoylcarnitine [cytosol] <=> (9E)-octadecenoylcarnitine [mitochondria]. Transport of (9E)-Octadecenoylcarnitine, Mitochondrial, encoded by SLC25A20. MetaNetX MNXR97914.
- L-carnitine + linolenoyl-CoA <=> CoA + Alpha-Linolenyl Carnitine in the cytosol. Carnitine O-Palmitoyltransferase (EC 2.3.1.21), encoded by CPT1A or CPT1B. MetaNetX MNXR101108.
- Alpha-Linolenyl Carnitine [cytosol] <=> Alpha-Linolenyl Carnitine [mitochondria]. Transport into the Mitochondria (Carnitine), encoded by SLC25A20. MetaNetX MNXR101109.
- decanoyl-CoA + L-carnitine <=> CoA + Decanoyl Carnitine in the cytosol. Production of Decanoylcarnitine (EC 2.3.1.21), encoded by CPT1A or CPT1B. PMID 18767270, 18075239.
- L-carnitine + decenoyl-CoA <=> CoA + Decenoyl Carnitine in the cytosol. Production of Decenoylcarnitine (EC 2.3.1.21), encoded by CPT1A or CPT1C or CPT1B. PMID 7551818.
- L-carnitine + 2-trans-4-cis-decadienoyl-CoA <=> CoA + Decadienoyl Carnitine in the cytosol. Production of Decadienoylcarnitine (EC 2.3.1.21), encoded by CPT1A or CPT1C or CPT1B. PMID 19578400.
- L-carnitine + sebacoyl-CoA <=> CoA + Sebacoyl Carnitine in the cytosol. Production of Sebacoylcarnitine (EC 2.3.1.21), encoded by CPT1A or CPT1C or CPT1B. PMID 20173117. MetaNetX MNXR96375.
- Sebacoyl Carnitine [peroxisome] <=> Sebacoyl Carnitine [cytosol]. Transport of Sebacoyl Carnitine into Cytosol, encoded by SLC25A20. PMID 18264800, 11001805, 10486279, 11257506. MetaNetX MNXR96374.
- (S)-hydroxydecanoyl-CoA + L-carnitine <=> CoA + 3-Hydroxydecanoylcarnitine in the cytosol. Production of 3-Ohdecanoylcarnitinec (EC 2.3.1.21), encoded by CPT1A or CPT1C or CPT1B. PMID 10657396, 15794660. MetaNetX MNXR96376.
- (2E)-dodecenoyl-CoA + L-carnitine <=> CoA + Dodecenoyl Carnitine in the cytosol. Production of Dodecenoylcarnitine (EC 2.3.1.21), encoded by CPT1A or CPT1C or CPT1B. PMID 18678604. MetaNetX MNXR154975.
- L-carnitine + tetradecenoyl-CoA <=> CoA + Tetradecenoyl Carnitine in the cytosol. Production of Tetradecenoylcarnitine (EC 2.3.1.21), encoded by CPT1A or CPT1C or CPT1B. PMID 19327992, 18670371, 15466478, 11433098.
- L-carnitine + (7Z)-3-hydroxytetradec-7-enoyl-CoA <=> CoA + 3-Hydroxy Tetradecenoyl-7-Carnitine in the cytosol. Production of 3-Hydroxytetradecenoyl Carnitine (EC 2.3.1.21), encoded by CPT1A or CPT1C or CPT1B. PMID 21281499.
- L-carnitine + tetradecadienoyl-CoA <=> CoA + Tetradecadienoyl Carnitine in the cytosol. Production of Tetradecadienoylcarnitine (EC 2.3.1.21), encoded by CPT1A or CPT1C or CPT1B. PMID 11433098.
- L-carnitine + 3-hydroxy trans5,8tetradecadienoyl-CoA <=> CoA + 3-Hydroxy Trans5,8Tetradecadienoyl Carnitine in the cytosol. Production of 3-Hydroxytetradeca Dienoyl Carnitine (EC 2.3.1.21), encoded by CPT1A or CPT1C or CPT1B. PMID 21281499.
- L-carnitine + 3-hydroxyhexadecenoyl-CoA <=> CoA + 3-Hydroxyhexadecenoylcarnitine in the cytosol. Production of 3-Hydroxyhexadecenoylcarnitine (EC 2.3.1.21), encoded by CPT1A or CPT1C or CPT1B. PMID 15794660.
- L-carnitine + 3-hydroxy trans7,10-hexadecadienoyl-CoA <=> CoA + 3-Hydroxy Trans7,10-Hexadecadienoyl Carnitine in the cytosol. Production of 3-Hydroxy Hexadecadienoyl Carnitine (EC 2.3.1.21), encoded by CPT1A or CPT1C or CPT1B. PMID 21281499.
- L-carnitine + hexadecanedioyl-CoA <=> CoA + hexadecanedioic acid mono-L-carnitine ester in the cytosol. Production of Hexadecanedioylcarnitine (EC 2.3.1.21), encoded by CPT1A or CPT1C or CPT1B. PMID 20173117. MetaNetX MNXR155003. Journal of lipid research vol 15(1974)
- L-carnitine + 3-hydroxyoctadecenoyl-CoA <=> CoA + 3-Hydroxy-Octadecenoyl Carnitine in the cytosol. Production of 3-Hydroxyoctadecenoylcarnitinec (EC 2.3.1.21), encoded by CPT1A or CPT1C or CPT1B. PMID 15794660.
- L-carnitine + 3-hydroxyoctadecadienoyl-CoA <=> CoA + 3-Hydroxyoctadecadienoylcarnitine in the cytosol. Production of 3-Hydroxyoctadecadienoylcarnitine (EC 2.3.1.21), encoded by CPT1A or CPT1C or CPT1B. PMID 15794660.
- L-carnitine + (S)-3-hydroxyoctadecanoyl-CoA <=> CoA + 3-Hydroxyoctadecanoyl Carnitine in the cytosol. Production of 3-Hydroxyoctadecanoylcarnitine (EC 2.3.1.21), encoded by CPT1A or CPT1C or CPT1B. PMID 7977144.
- (R)-3-hydroxybutanoyl-CoA + L-carnitine <=> CoA + 3-Hydroxy Butyryl Carnitine in the cytosol. Production of 3-Hydroxybytyryl Carnitinec (EC 2.3.1.-), encoded by CPT1A or CPT1C or CPT1B. PMID 17442642. MetaNetX MNXR96417.
- isovaleryl-CoA + L-carnitine <=> CoA + Isovaleryl Carnitine in the cytosol. Production of Isovalerylcarnitine (EC 2.3.1.-), encoded by CPT1A or CPT1C or CPT1B. PMID 20807522, 20591710. MetaNetX MNXR190754.
- L-carnitine + tiglyl-CoA <=> CoA + Tiglyl Carnitine in the cytosol. Production of Tiglylcarnitine (EC 2.3.1.-), encoded by CPT1A or CPT1B. PMID 8930414, 14518824. MetaNetX MNXR96422.
- hexanoyl-CoA + L-carnitine <=> CoA + Hexanoyl Carnitine in the cytosol. Production of Hexanoylcarnitine (EC 2.3.1.-), encoded by CPT1A or CPT1C or CPT1B. PMID 8214594, 8496747, 8491807.
- L-carnitine + adipoyl-CoA <=> CoA + Adipoyl Carnitine in the cytosol. Production of Adipoylcarnitine (EC 2.3.1.-), encoded by CPT1A or CPT1C or CPT1B. MetaNetX MNXR95475.
- Adipoyl Carnitine [peroxisome] <=> Adipoyl Carnitine [cytosol]. Transport of Adipoyl Carnitine into Cytosol, encoded by SLC25A20. PMID 18264800, 11001805, 10486279, 11257506. MetaNetX MNXR96424.
- L-carnitine + octenoyl-CoA <=> CoA + Octenoyl Carnitine in the cytosol. Production of Ocetenoylcarnitine (EC 2.3.1.21), encoded by CPT1A or CPT1C or CPT1B. PMID 16046200.
- L-carnitine + suberyl-CoA <=> CoA + Suberyl Carnitine in the cytosol. Production of Suberylcarnitine (EC 2.3.1.21), encoded by CPT1A or CPT1C or CPT1B. MetaNetX MNXR96430.
- Suberyl Carnitine [peroxisome] <=> Suberyl Carnitine [cytosol]. Transport of Suberyl Carnitine into Cytosol, encoded by SLC25A20. PMID 18264800, 11001805, 10486279, 11257506. MetaNetX MNXR96431.
- L-carnitine + dodecanedioyl-CoA <=> CoA + Dodecanedioyl Carnitine in the cytosol. Formation of Dodecanedioyl Carnitine (EC 2.3.1.21), encoded by CPT1A or CPT1C or CPT1B. PMID 16146704.
- Dodecanedioyl Carnitine [peroxisome] <=> Dodecanedioyl Carnitine [cytosol]. Transport of Dodecanedioyl Carnitine into Cytosol, encoded by SLC25A20. PMID 18264800, 11001805, 10486279, 11257506. MetaNetX MNXR154977.
- L-carnitine + succinyl-CoA <=> CoA + Succinyl Carnitine in the cytosol. Succ->C4Dcc (EC 2.3.1.-), encoded by CPT1A or CPT1C or CPT1B. PMID 15060085. MetaNetX MNXR104616.
- Succinyl Carnitine [peroxisome] <=> Succinyl Carnitine [cytosol]. Transport of Succinyl Carnitine into Cytosol, encoded by SLC25A20. PMID 18264800, 11001805, 10486279, 11257506. MetaNetX MNXR96416.
- glutaryl-CoA + H+ + L-carnitine <=> CoA + Glutaryl Carnitine in the cytosol. Production of Glutaryl Carnitine (EC 2.3.1.-), encoded by CPT1A or CPT1C or CPT1B. PMID 16602100. MetaNetX MNXR157402. http://www.perkinelmergenetics.com/GlutaricAcidemiaTypeI.html
- L-carnitine + 3-hydroxyisovaleryl-CoA <=> CoA + 3-Hydroxy-Isovaleryl Carnitine in the cytosol. (3-Hydroxyisovalerylcoa->3-Hydroxyisovalerylcarnitine) (EC 2.3.1.-), encoded by CPT1A or CPT1B. PMID 8582058. MetaNetX MNXR157403. http://www.perkinelmergenetics.com/3Hydroxy3MethylglutarylCoALyaseDeficiency.html
- L-carnitine + 11-octadecenoyl-CoA <=> CoA + (11Z)-octadecenoylcarnitine in the cytosol. Transport of 11-Octadecenoyl Carnitine into the Mitochondrial Matrix, encoded by CPT1A or CPT1C or CPT1B. PMID 10856709, 9063439, 11257506. MetaNetX MNXR206165.
- L-carnitine + octadecenoyl-CoA <=> CoA + Octadecenoyl Carnitine (Hypothetical, Position Of Double Bond Unknown) in the cytosol. Transport of octadecenoyl-CoA into Mitochondrial Matrix, encoded by CPT1A or CPT1C or CPT1B. PMID 10856709, 9063439, 11257506.
- Octadecenoyl Carnitine (Hypothetical, Position Of Double Bond Unknown) [cytosol] <=> Octadecenoyl Carnitine (Hypothetical, Position Of Double Bond Unknown) [mitochondria]. Transport of octadecenoyl-CoA into Mitochondrial Matrix, encoded by SLC25A20. PMID 10856709, 9063439, 11257506.
- CoA + Octadecenoyl Carnitine (Hypothetical, Position Of Double Bond Unknown) <=> L-carnitine + octadecenoyl-CoA in the mitochondria. Transport of octadecenoyl-CoA into Mitochondrial Matrix (EC 2.3.1.21), encoded by CPT2. PMID 10856709, 9063439, 11257506.
- CoA + (11Z)-octadecenoylcarnitine <=> L-carnitine + 11-octadecenoyl-CoA in the mitochondria. Transport of 11-Octadecenoyl Carnitine into the Mitochondrial Matrix (EC 2.3.1.21), encoded by CPT2. PMID 10856709, 9063439, 11257506. MetaNetX MNXR206165.
- 5 CoA + 4 FAD + 5 H2O + 5 NAD+ + 11-octadecenoyl-CoA => 5 acetyl-CoA + 4 FADH2 + 5 H+ + 5 NADH + octanoyl-CoA in the mitochondria. Beta Oxidation Fatty Acid (EC 4.2.1.74), encoded by ACADM or ACADS. MetaNetX MNXR157366.
- CoA + FAD + H2O + NAD+ + 11-octadecenoyl-CoA => acetyl-CoA + FADH2 + H+ + NADH + palmitoleoyl-CoA in the mitochondria. Fatty Acid Beta Oxidation (C18:1->C16:1), Mitochondrial, encoded by ACADVL and HADHA and HADHB. PMID 20195903, 20490924, 17143551. MetaNetX MNXR157367.
- 4 CoA + 3 FAD + 4 H2O + 4 NAD+ + palmitoleoyl-CoA => 4 acetyl-CoA + 3 FADH2 + 4 H+ + 4 NADH + octanoyl-CoA in the mitochondria. Beta Oxidation Fatty Acid (EC 4.2.1.74), encoded by ACADM or ACADS. MetaNetX MNXR99302.
- CoA + FAD + H2O + NAD+ + palmitoleoyl-CoA => (7Z)-tetradecenoyl-CoA + acetyl-CoA + FADH2 + H+ + NADH in the mitochondria. Fatty Acid Beta Oxidation (C16:1->C14:1), Mitochondrial, encoded by ACADVL and HADHA and HADHB. PMID 20195903, 20490924, 17143551. MetaNetX MNXR157348.
- (7Z)-tetradecenoyl-CoA + CoA + FAD + H2O + NAD+ => acetyl-CoA + FADH2 + H+ + NADH + 5-dodecenoyl-CoA in the mitochondria. Fatty Acid Beta Oxidation (C14:1->C12:1), Mitochondrial, encoded by ACADVL and HADHA and HADHB. PMID 20195903, 20490924, 17143551. MetaNetX MNXR157336.
- CoA + FAD + H2O + NAD+ + 5-dodecenoyl-CoA => acetyl-CoA + FADH2 + H+ + NADH + trans-3-decenoyl-CoA in the mitochondria. Fatty Acid Beta Oxidation (C12:1->C10:1), Mitochondrial, encoded by ACADM and ECHS1 and HADH and ACAA2. PMID 20195903, 20490924, 17143551. MetaNetX MNXR157326.
- (7Z)-tetradecenoyl-CoA + FAD + H2O => FADH2 + (7Z)-3-hydroxytetradec-7-enoyl-CoA in the mitochondria. Fatty Acid Beta Oxidation (C14:1->C14:1Oh), Mitochondrial, encoded by ACADVL and HADHA. PMID 21281499. MetaNetX MNXR157338.
- (7Z)-3-hydroxytetradec-7-enoyl-CoA [mitochondria] <=> (7Z)-3-hydroxytetradec-7-enoyl-CoA [cytosol]. transport of 3-hydroxytetradecenoyl-CoA from mitochondria into cytosol, encoded by DBI. PMID 20511713, 11859412, 16908521, 8001684. MetaNetX MNXR154979.
- FAD + H2O + palmitoleoyl-CoA => FADH2 + 3-hydroxyhexadecenoyl-CoA in the mitochondria. Production of 3-Hydroxyhexadecenoylcoa, encoded by ACADVL and HADHA. PMID 9510849, 10657369.
- 3-hydroxyhexadecenoyl-CoA [mitochondria] <=> 3-hydroxyhexadecenoyl-CoA [cytosol]. Transport of 3-Hydroxyhexadecenoylcoa from Mitochondria into the Cytosol, encoded by DBI. PMID 20511713, 11859412, 16908521, 8001684.
- FAD + H2O + octadecenoyl-CoA => FADH2 + 3-hydroxyoctadecenoyl-CoA in the mitochondria. Fatty Acid Beta Oxidation (C18:1->C18:1Oh), Mitochondrial, encoded by ACADVL and HADHA. PMID 9510849.
- 3-hydroxyoctadecenoyl-CoA [mitochondria] <=> 3-hydroxyoctadecenoyl-CoA [cytosol]. Transport of 3-Hydroxyoctadecenoylcoa from Mitochondria into the Cytosol, encoded by DBI. PMID 20511713, 11859412, 16908521, 8001684. MetaNetX MNXR158909.
- CoA + FAD + H2O + linolenoyl-CoA + NAD+ => acetyl-CoA + FADH2 + H+ + NADH + 7,10,13-hexadecatrienoyl-CoA in the mitochondria. Fatty Acid Beta Oxidation (C18:3->C16:3), Mitochondrial, encoded by ACADVL and HADHA and HADHB. PMID 20195903, 20490924, 17143551. MetaNetX MNXR157373.
- CoA + FAD + H2O + NAD+ + 7,10,13-hexadecatrienoyl-CoA => acetyl-CoA + FADH2 + H+ + NADH + 5,8,11-tetradecatrienoyl-CoA in the mitochondria. Fatty Acid Beta Oxidation (C16:3->C14:3), Mitochondrial, encoded by ACADVL and HADHA and HADHB. PMID 20195903, 20490924, 17143551. MetaNetX MNXR157354.
- CoA + FAD + H2O + NAD+ + 5,8,11-tetradecatrienoyl-CoA => acetyl-CoA + FADH2 + H+ + NADH + 3,6,9-dodecatrienoyl-CoA in the mitochondria. Fatty Acid Beta Oxidation (C14:3->C12:3), Mitochondrial, encoded by ACADVL and HADHA and HADHB. PMID 20195903, 20490924, 17143551. MetaNetX MNXR157342.
- 3,6,9-dodecatrienoyl-CoA => 2,6,9-dodecatrienoyl-CoA in the mitochondria. Isomerization (C12:3), Mitochondrial (EC 5.3.3.8), encoded by ECI1. PMID 15351645. MetaNetX MNXR157330.
- CoA + H2O + NAD+ + 2,6,9-dodecatrienoyl-CoA => acetyl-CoA + H+ + NADH + 4,7-decadienoyl-CoA in the mitochondria. Fatty Acid Beta Oxidation (C12:3->C10:2), Mitochondrial, encoded by ECHS1 and HADH and ACAA2. PMID 20195903, 20490924, 17143551. MetaNetX MNXR157329.
- FAD + 4,7-decadienoyl-CoA => FADH2 + 2,4,7-decatrienoyl-CoA in the mitochondria. Fatty Acid Beta Oxidation (C10:2->C10:3), Mitochondrial (EC 1.3.8.7), encoded by ACADM. PMID 15337167. MetaNetX MNXR157317.
- H+ + NADPH + 2,4,7-decatrienoyl-CoA => NADP+ + 3,7-decadienoyl-CoA in the mitochondria. Fatty Acid Beta Oxidation (C10:3->C10:2), Mitochondrial (EC 1.3.1.124), encoded by DECR1. PMID 7818482. MetaNetX MNXR157321.
- 3,7-decadienoyl-CoA => 2,7-decadienoyl-CoA in the mitochondria. Isomerization (C10:2), Mitochondrial (EC 5.3.3.8), encoded by ECI1. PMID 15351645. MetaNetX MNXR157320.
- CoA + H2O + NAD+ + 2,7-decadienoyl-CoA => acetyl-CoA + H+ + NADH + 5-octenoyl-CoA in the mitochondria. Fatty Acid Beta Oxidation (C10:2->C8:1), Mitochondrial, encoded by ECHS1 and HADH and ACAA2. PMID 20195903, 20490924, 17143551. MetaNetX MNXR157319.
- CoA + FAD + H2O + NAD+ + 5-octenoyl-CoA => acetyl-CoA + FADH2 + H+ + NADH + 3-hexenoyl-CoA in the mitochondria. Fatty Acid Beta Oxidation (C8:1->C6:1), Mitochondrial, encoded by ACADM and ECHS1 and HADH and ACAA2. PMID 20195903, 20490924, 17143551.
- 3-hexenoyl-CoA => (2E)-hexenoyl-CoA in the mitochondria. Isomerization (C6:1), Mitochondrial (EC 5.3.3.8), encoded by ECI1. PMID 15351645. MetaNetX MNXR128389.
- (2E)-hexenoyl-CoA + H+ + NADPH => hexanoyl-CoA + NADP+ in the mitochondria. trans-hex-2-enoyl-CoA reductase (EC 1.3.1.38), encoded by MECR. PMID 12654921. Rhea 44959; KEGG R06985; MetaNetX MNXR149721.
- H2O + hexanoyl-CoA => CoA + H+ + hexanoic acid in the mitochondria. Hexanoyl-CoA hydrolase, Mitochondrial (EC 3.1.2.-), encoded by ACOT9. MetaNetX MNXR190992.
- H2O + 7,10,13-hexadecatrienoyl-CoA => CoA + H+ + (Z,Z,Z)-7,10,13-hexadecatrienoic acid in the mitochondria. Hydrolysis of 7, 10, 13-Hexadecatrienoylcoa to 7, 10, 13-Hexadecatrienoic Acid (EC 3.1.2.2), encoded by ACOT7 or ACOT8 or ACOT13 or ACOT2. PMID 11755680. MetaNetX MNXR158157.
- 5 CoA + 4 FAD + 5 H2O + 5 NAD+ + oleoyl-CoA => 5 acetyl-CoA + 4 FADH2 + 5 H+ + 5 NADH + octanoyl-CoA in the mitochondria. Beta Oxidation Fatty Acid (EC 4.2.1.74), encoded by ACADM or ACADS. MetaNetX MNXR99317.
- ATP + CoA + elaidate => (2E)-octadecenoyl-CoA + AMP + PPi in the cytosol. fatty-acid-CoA ligase (EC 6.2.1.3), encoded by ACSL1. PMID 15292367. MetaNetX MNXR99171.
- ATP + butyrate + CoA => AMP + butyryl-CoA + PPi in the mitochondria. fatty-acid-CoA ligase (butanoate), mitochondrial (EC 6.2.1.2), encoded by ACSM1. PMID 11470804, 3297476. Rhea 46172; KEGG R01176; MetaNetX MNXR147173.
- 7 CoA + 7 FAD + 7 H2O + heptadecanoyl-CoA + 7 NAD+ => 7 acetyl-CoA + 7 FADH2 + 7 H+ + 7 NADH + propanoyl-CoA in the mitochondria. Beta Oxidation of Long Chain Fatty Acid (Odd Chain) (EC 1.3.8.7), encoded by ACADM. PMID 2565344. MetaNetX MNXR99312.
- (6Z,9Z)-octadecadienoyl-CoA + 5 CoA + 3 FAD + 5 H2O + 5 NAD+ => 5 acetyl-CoA + 3 FADH2 + 5 H+ + 5 NADH + octanoyl-CoA in the mitochondria. Beta Oxidation of Fatty Acid (EC 4.2.1.74), encoded by ACADM or ACADS.
- 5 CoA + 2 FAD + gamma-linolenoyl-CoA + 5 H2O + 5 NAD+ => 5 acetyl-CoA + 2 FADH2 + 5 H+ + 5 NADH + octanoyl-CoA in the peroxisome. Beta Oxidation of Long Chain Fatty Acid (EC 4.2.1.74), encoded by ACOX1 and (HSD17B4 or EHHADH) and (ACAA1 or SCP2). MetaNetX MNXR99326.
- CoA + FAD + H2O + NAD+ + octanoyl-CoA => acetyl-CoA + FADH2 + H+ + hexanoyl-CoA + NADH in the peroxisome. Fatty Acid Beta Oxidation (C8->C6), Peroxisomal, encoded by ACOX1 and (HSD17B4 or EHHADH) and (ACAA1 or SCP2). PMID 11411544. MetaNetX MNXR157412.
- CoA + FAD + H2O + hexanoyl-CoA + NAD+ => acetyl-CoA + butyryl-CoA + FADH2 + H+ + NADH in the peroxisome. Fatty Acid Beta Oxidation (C6->C4), Peroxisomal, encoded by ACOX1 and (HSD17B4 or EHHADH) and (ACAA1 or SCP2). PMID 11356164. MetaNetX MNXR157405.
- H2O + hexanoyl-CoA => CoA + H+ + hexanoic acid in the peroxisome. Hexanoyl-CoA hydrolase, Peroxisome (EC 3.1.2.-), encoded by ACOT8. MetaNetX MNXR190992.
- CoA + eicosanoyl-CoA + FAD + H2O + NAD+ => acetyl-CoA + FADH2 + H+ + NADH + stearoyl-CoA in the mitochondria. Beta Oxidation of Long Chain Fatty Acid (EC 4.2.1.74), encoded by ACADM or ACADS. MetaNetX MNXR99336.
- FAD + H2O + stearoyl-CoA => FADH2 + (S)-3-hydroxyoctadecanoyl-CoA in the mitochondria. Fatty Acid Beta Oxidation (C18->C18Oh), Mitochondrial, encoded by ACADVL and HADHA. PMID 11751554.
- (S)-3-hydroxyoctadecanoyl-CoA [mitochondria] <=> (S)-3-hydroxyoctadecanoyl-CoA [cytosol]. transport of (S)-3-hydroxyoctadecanoyl-CoA (mitochondria to cytosol), encoded by DBI. PMID 20511713, 11859412, 16908521, 8001684.
- CoA + dihomo-gamma-linolenoyl-CoA + FAD + H2O + NAD+ => acetyl-CoA + FADH2 + gamma-linolenoyl-CoA + H+ + NADH in the mitochondria. Beta Oxidation of Fatty Acid (EC 4.2.1.74), encoded by ACADM or ACADS. MetaNetX MNXR99339.
- 5 CoA + gamma-linolenoyl-CoA + 5 H2O + 5 NAD+ + 2 O2 => 5 acetyl-CoA + 5 H+ + 2 H2O2 + 5 NADH + octanoyl-CoA in the mitochondria. Beta Oxidation of Fatty Acid (EC 4.2.1.74), encoded by ACADM or ACADS. MetaNetX MNXR99326.
- (8Z,11Z,14Z,17Z)-eicosatetraenoyl-CoA + CoA + FAD + H2O + NAD+ => (6Z,9Z,12Z,15Z)-octadecatetraenoyl-CoA + acetyl-CoA + FADH2 + H+ + NADH in the mitochondria. Beta Oxidation Fatty Acid (EC 4.2.1.74), encoded by ACADM or ACADS. MetaNetX MNXR99341.
- (6Z,9Z,12Z,15Z)-octadecatetraenoyl-CoA + 5 CoA + FAD + 5 H2O + 5 NAD+ => 5 acetyl-CoA + FADH2 + 5 H+ + 5 NADH + octanoyl-CoA in the mitochondria. Beta Oxidation of Fatty Acid (EC 4.2.1.74), encoded by ACADM or ACADS. MetaNetX MNXR99330.
- (6Z,9Z,12Z,15Z)-octadecatetraenoyl-CoA + CoA + FAD + H2O + NAD+ => acetyl-CoA + FADH2 + H+ + NADH + 4,7,10,13-hexadecatetraenoyl-CoA in the mitochondria. Fatty Acid Beta Oxidation (C18:4->C16:4), Mitochondrial, encoded by ACADVL and HADHA and HADHB. PMID 20195903, 20490924, 17143551. MetaNetX MNXR157375.
- FAD + 4,7,10,13-hexadecatetraenoyl-CoA => FADH2 + 2,4,7,10,13-hexadecapentaenoyl-CoA in the mitochondria. Fatty Acid Beta Oxidation (C16:4->C16:5), Mitochondrial (EC 1.3.8.-), encoded by ACADVL. PMID 17374501. MetaNetX MNXR157360.
- H+ + NADPH + 2,4,7,10,13-hexadecapentaenoyl-CoA => NADP+ + 3,7,10,13-hexadecatetraenoyl-CoA in the mitochondria. Fatty Acid Beta Oxidation (C16:5->C16:4), Mitochondrial (EC 1.3.1.124), encoded by DECR1. PMID 7818482. MetaNetX MNXR157363.
- 3,7,10,13-hexadecatetraenoyl-CoA => 2,7,10,13-hexadecatetraenoyl-CoA in the mitochondria. Isomerization (C16:4), Mitochondrial (EC 5.3.3.8), encoded by ECI1. PMID 15351645. MetaNetX MNXR157362.
- CoA + H2O + NAD+ + 2,7,10,13-hexadecatetraenoyl-CoA => acetyl-CoA + H+ + NADH + 5,8,11-tetradecatrienoyl-CoA in the mitochondria. Fatty Acid Beta Oxidation (C16:4->C14:3), Mitochondrial, encoded by HADHA and HADHB. PMID 20195903, 20490924, 17143551. MetaNetX MNXR157358.
- (7Z,10Z,13Z,16Z)-docosatetraenoyl-CoA + CoA + FAD + H2O + NAD+ => acetyl-CoA + arachidonoyl-CoA + FADH2 + H+ + NADH in the mitochondria. Beta Oxidation of Long Chain Fatty Acid (EC 4.2.1.74), encoded by ACADM or ACADS. MetaNetX MNXR99349.
- arachidonoyl-CoA + 9 CoA + 5 FAD + 9 H2O + 9 NAD+ => 10 acetyl-CoA + 5 FADH2 + 9 H+ + 9 NADH in the mitochondria. Beta Oxidation of Long Chain Fatty Acid (EC 1.3.8.7), encoded by ACADM or ACADS. PMID 2565344, 3035565. MetaNetX MNXR99340.
- arachidonoyl-CoA + O2 => 2-trans-cis,cis,cis,cis-4,8,11,14-eicosapentaenoyl-CoA + H2O2 in the mitochondria. acyl-CoA oxidase (EC 1.3.3.6), encoded by ACOX1. PMID 10407780, 7775433. MetaNetX MNXR162476.
- arachidonoyl-CoA + CoA + FAD + H2O + NAD+ => acetyl-CoA + FADH2 + H+ + NADH + 3,6,9,12-octadecatetraenoyl-CoA in the mitochondria. Fatty Acid Beta Oxidation (C20:4->C18:4), Mitochondrial, encoded by ACADVL and HADHA and HADHB. PMID 20195903, 20490924, 17143551. MetaNetX MNXR157382.
- 3,6,9,12-octadecatetraenoyl-CoA => 2,6,9,12-octadecatetraenoyl-CoA in the mitochondria. Isomerization of (C18:4), Mitochondrial (EC 5.3.3.8), encoded by ECI1. PMID 15351645. MetaNetX MNXR157377.